[3H](-)devapamil
Type: synthetic organic

Targets:
Cav1.1 (gating inhibitor, antagonist; pKd 8.2-8.7; rabbit; PMID 9103495, 6092142)
Cav1.2 [Cacna1c] (gating inhibitor, antagonist; pKd 8.2-8.4; rat; PMID 2147036, 1719369)